Centrosome proteins

Organism: Plasmodium falciparum 3D7
Source: Malaria Parasite Metabolic Pathways (MPMP)

Category: Genetic Information Processing > Chromosome structure (Mitosis and Chromosome Separation)

Proteins in the map:
- PF3D7_0303500: spindle pole body protein, putative
- PF3D7_0933500: gamma-tubulin complex component, putative
- PF3D7_0803700: tubulin gamma chain
- PF3D7_0307300: microtubule-associated protein RP/EB family, putative
- PF3D7_1213600: dynein light chain 1, putative
- PF3D7_0927500: dynein light chain, putative
- PF3D7_1023100: dynein heavy chain, putative
- PF3D7_1020300
- PF3D7_1114000: dynein light chain Tctex-type, putative
- PF3D7_0822500: leucine-rich repeat protein dynein light chain 1
- PF3D7_0729800: dynein light chain, putative
- PF3D7_1357300: dynein light chain, putative
- PF3D7_1465800: dynein beta chain, putative
- PF3D7_0729900
- PF3D7_1122900: dynein heavy chain, putative
- PF3D7_0718000: dynein heavy chain, putative
- PF3D7_0905300: dynein heavy chain, putative
- PF3D7_1202300: dynein heavy chain, putative
- PF3D7_1420800: dynein light chain, putative
- PF3D7_1426300: dynein intermediate chain, putative
- PF3D7_1007900: eukaryotic translation initiation factor 3 subunit d, putative
- PF3D7_0723500
- PF3D7_0818300
- PF3D7_1346000: dynactin subunit 2, putative
- PF3D7_1453100
- PF3D7_0103800
- PF3D7_0422300
- PF3D7_0903700: alpha tubulin 1
- PF3D7_1008700: tubulin beta chain
- PF3D7_0317500: kinesin-5
- PF3D7_1136500: casein kinase 1
- PF3D7_1223100: cAMP-dependent protein kinase regulatory subunit
- PF3D7_0934800: cAMP-dependent protein kinase catalytic subunit
- PF3D7_1417400
- PF3D7_0309200: serine/threonine protein kinase ark2, putative
- PF3D7_0503500: protein kinase, putative
- PF3D7_0615500: cdc2-related protein kinase 5
- PF3D7_0417800
- PF3D7_0415300: cdc2-related protein kinase 3
- PF3D7_0610600: calcium-dependent protein kinase 2
- PF3D7_1103700: casein kinase II beta chain
- PF3D7_1108400
- PF3D7_1228300: NIMA related kinase 1
- PF3D7_1356400: phosphatase 2A regulatory subunit-related protein, putative
- PF3D7_0927700: serine/threonine protein phosphatase 4, putative
- PF3D7_1319700: protein phosphatase PP2A regulatory subunit A, putative
- PF3D7_1355500: serine/threonine protein phosphatase 5
- PF3D7_1414400: serine/threonine protein phosphatase PP1
- PF3D7_0802800: serine/threonine protein phosphatase 2B catalytic subunit A
- PF3D7_1430100: serine/threonine protein phosphatase 2A activator
- PF3D7_1245100: kinesin-13, putative
- PF3D7_1225800: ubiquitin-activating enzyme E1
- PF3D7_1117700: GTP-binding nuclear protein RAN/TC4
- PF3D7_0419600: ran-specific GTPase-activating protein 1, putative
- PF3D7_1336400: RanBPM and CLTH-like protein, putative
- PF3D7_0818200: 14-3-3 protein
- PF3D7_1362100: 14-3-3 protein
- PF3D7_1422900
- PF3D7_0414900
- PF3D7_1130800: armadillo repeat protein PF16, putative
- PF3D7_1136700: armadillo-interacting protein aip
- PF3D7_1247400
- PF3D7_0804800: peptidyl-prolyl cis-trans isomerase
- PF3D7_1115600: peptidyl-prolyl cis-trans isomerase
- PF3D7_1356900: protein kinase 5
- PF3D7_0831700: PfHsp70-x
- PF3D7_0818900: PfHsp70-1
- PF3D7_0708400: heat shock protein 90
- PF3D7_0708800
- PF3D7_0308200: T-complex protein 1 subunit eta
- PF3D7_1132200: T-complex protein 1 subunit alpha
- PF3D7_0306800
- PF3D7_1229500: T-complex protein 1 subunit gamma
- PF3D7_0320300
- PF3D7_1357800: T-complex protein 1 subunit delta, tcp-1-delta
- PF3D7_1232100: 60 kDa chaperonin
- PF3D7_0608700: T-complex protein 1 subunit zeta
- PF3D7_0214000: T-complex protein 1 subunit theta
- PF3D7_1036400: liver stage antigen 1
- PF3D7_1347800: centrosomal protein CEP72, putative
- PF3D7_0603800: NdP2 protein, putative
- PF3D7_1032800: centrosomal protein CEP110, putative
- PF3D7_0504700
- PF3D7_0626500: centrosomal protein cep135, putative
- PF3D7_1307800: centrosomal protein cep170, putative
